Neuron specific gene family member 1 (gene NSG1, UniProt Q08DZ1, BMDBP02690)

Organism: Bos taurus
Type: enzyme
General function: Involved in dopamine receptor binding

Associated metabolites:
Dopamine